Organism: Actinobacillus pleuropneumoniae serotype 7 (strain AP76)

Sub-pathway: D-fructose 6-phosphate from N-acetylneuraminate
Step 1 of 5: N-acetylneuraminate lyase, gene nanA (APP7_1839), UniProt B3GZ05, EC 4.1.3.3
  aceneuramate = aldehydo-N-acetyl-D-mannosamine + pyruvate [RHEA:23296]
  Location: Cytoplasm
  Function: Catalyzes the reversible aldol cleavage of N-acetylneuraminic acid (sialic acid; Neu5Ac) to form pyruvate and N-acetylmannosamine (ManNAc) via a Schiff base intermediate.
  Evidence for the pathway: by sequence model
Step 3 of 5: N-acetylmannosamine-6-phosphate 2-epimerase, gene nanE (APP7_1837), UniProt B3GZ03, EC 5.1.3.9
  an N-acyl-D-mannosamine 6-phosphate => an N-acyl-D-glucosamine 6-phosphate [RHEA:23932]
  aldehydo-N-acetyl-D-mannosamine 6-phosphate => N-acetyl-D-glucosamine 6-phosphate [RHEA:25257]
  Function: Epimerase involved in the degradation of sialic acid. Converts N-acetylmannosamine-6-phosphate (ManNAc-6-P) to N-acetylglucosamine-6-phosphate (GlcNAc-6-P).
  Evidence for the pathway: by sequence model
Step 5 of 5: Glucosamine-6-phosphate deaminase, gene nagB (APP7_1840), UniProt B3GZ06, EC 3.5.99.6
  alpha-D-glucosamine 6-phosphate + H2O = beta-D-fructose 6-phosphate + NH4(+) [RHEA:12172]
  Regulation: Allosterically activated by N-acetylglucosamine 6-phosphate (GlcNAc6P).
  Function: Catalyzes the reversible isomerization-deamination of glucosamine 6-phosphate (GlcN6P) to form fructose 6-phosphate (Fru6P) and ammonium ion.
  Evidence for the pathway: by sequence model

Pathway: N-acetylneuraminate degradation (amino-sugar metabolism) in Actinobacillus pleuropneumoniae serotype 7 (strain AP76).
